Type: chemical
Organism: Homo sapiens

Targets:
[this chemical] down-regulates the activity of HRH1 by chemical inhibition. PMID 18446005

Regulator: promethazine
Identifier: CHEBI:8461